EEF1E1 (eukaryotic translation elongation factor 1 epsilon 1)
Signalling relations curated in SPIKE. Organism: Homo sapiens.

- Downstream: EEF1E1 activates (+) ATR by transcription regulation [Lee 2007, PMID 18066086]
- Downstream: EEF1E1 activates (+) ATM by physical interaction [Lee 2007, PMID 18066086]
- Interacts with: EIF1B (Y2H) [PMID 17145710]; ARF6 (Y2H) [PMID 17145710]